Organism: Erwinia tasmaniensis (strain DSM 17950 / CFBP 7177 / CIP 109463 / NCPPB 4357 / Et1/99)

Sub-pathway: N-acetyl-alpha-D-glucosamine 1-phosphate from alpha-D-glucosamine 6-phosphate (route II)
Step 2 of 2: Bifunctional protein GlmU, gene glmU (ETA_34730), UniProt B2VCC9, EC 2.7.7.23, 2.3.1.157
  alpha-D-glucosamine 1-phosphate + acetyl-CoA = N-acetyl-alpha-D-glucosamine 1-phosphate + CoA + H(+) [RHEA:13725]
  N-acetyl-alpha-D-glucosamine 1-phosphate + UTP + H(+) = UDP-N-acetyl-alpha-D-glucosamine + diphosphate [RHEA:13509]
  Cofactors: Mg(2+)
  Location: Cytoplasm
  Function: Catalyzes the last two sequential reactions in the de novo biosynthetic pathway for UDP-N-acetylglucosamine (UDP-GlcNAc). The C-terminal domain catalyzes the transfer of acetyl group from acetyl coenzyme A to glucosamine-1-phosphate (GlcN-1-P) to produce N-acetylglucosamine-1-phosphate (GlcNAc-1-P), which is converted into UDP-GlcNAc by the transfer of uridine 5-monophosphate (from uridine 5-triphosphate), a reaction catalyzed by the N-terminal domain.
  Evidence for the pathway: by sequence model

Sub-pathway: UDP-N-acetyl-alpha-D-glucosamine from N-acetyl-alpha-D-glucosamine 1-phosphate
Step 1 of 1: Bifunctional protein GlmU, gene glmU (ETA_34730), UniProt B2VCC9, EC 2.7.7.23, 2.3.1.157
  alpha-D-glucosamine 1-phosphate + acetyl-CoA = N-acetyl-alpha-D-glucosamine 1-phosphate + CoA + H(+) [RHEA:13725]
  N-acetyl-alpha-D-glucosamine 1-phosphate + UTP + H(+) = UDP-N-acetyl-alpha-D-glucosamine + diphosphate [RHEA:13509]
  Cofactors: Mg(2+)
  Location: Cytoplasm
  Function: Catalyzes the last two sequential reactions in the de novo biosynthetic pathway for UDP-N-acetylglucosamine (UDP-GlcNAc). The C-terminal domain catalyzes the transfer of acetyl group from acetyl coenzyme A to glucosamine-1-phosphate (GlcN-1-P) to produce N-acetylglucosamine-1-phosphate (GlcNAc-1-P), which is converted into UDP-GlcNAc by the transfer of uridine 5-monophosphate (from uridine 5-triphosphate), a reaction catalyzed by the N-terminal domain.
  Evidence for the pathway: by sequence model

Pathway: UDP-N-acetyl-alpha-D-glucosamine biosynthesis (nucleotide-sugar biosynthesis) in Erwinia tasmaniensis (strain DSM 17950 / CFBP 7177 / CIP 109463 / NCPPB 4357 / Et1/99).
